# (2E,6E)-farnesyl-diphosphate diphosphate-lyase (cyclizing, gamma-muurolene-forming)
KEGG reaction R10005

## Equation
trans,trans-Farnesyl diphosphate <=> gamma-Muurolene + Diphosphate

## Compounds
Diphosphate (C00013, H4P2O7)
trans,trans-Farnesyl diphosphate (C00448, C15H28O7P2)
gamma-Muurolene (C20273, C15H24)

## Substrate-product pairs
trans,trans-Farnesyl diphosphate / gamma-Muurolene (RC02785)

## Enzymes
gamma-muurolene synthase (EC 4.2.3.126)

## Cross-references
RHEA: 33110
